Relations between molecules in a Homo sapiens pathway from Biofactoid.
The pairs below are inferred automatically from reactions and complexes. Any citations are for those, not for the pair itself.

SMAD4 controls expression of MMAB.
oxacycle is consumed under control of MMAB.
MMAB interacts with SMAD4.

Genes (2): MMAB, SMAD4
Small molecules (1): oxacycle

Pathway: SMAD4 Controls Cancer Cell Metabolism by Regulating Methylmalonic Aciduria Cobalamin Deficiency (cbl) B Type.